Text mining of the figure suggests these Homo sapiens genes: SIRT3, GSDMD, NLRP3, GLS2

Caption: Excess endogenous and exogenous Neu5Ac promoted the expression of transcriptional factor c-Myc via SIRT3/FOXO3a signaling pathway, contributing to increased transcription of GLS2 and accelerated glutaminolysis. With increased α-KG production and decreased GSH, Neu5Ac ultimately leads to mitochondrial damage, mitoROS production and pyroptosis in ECs and exacerbates atherosclerosis
Paper: N-Acetylneuraminic acid triggers endothelial pyroptosis and promotes atherosclerosis progression via GLS2-mediated glutaminolysis pathway. Zhaohong Liu, et al. Cell Death Discov. 2024;10(NA). PMC11561128, F8
Pathway figure: GLS2-mediated glutaminolysis accelerated AS process by encouraging endothelial mitochondrial dysfunction and pyroptosis via SIRT3/FOXO3a axis
